Reaction catalysed:
- cyclohexylamine + O2 + H2O = cyclohexanone + H2O2 + NH4(+)
Rhea reactions: cyclohexylamine + O2 + H2O = cyclohexanone + H2O2 + NH4(+) (RHEA:18433)

This is EC 1.4.3.12, cyclohexylamine oxidase.
Class: Oxidoreductases (EC 1.-.-.-) > Acting on the CH-NH2 group of donors (EC 1.4.-.-) > With oxygen as acceptor (EC 1.4.3.-)
Comments:
- Some other cyclic amines can act instead of cyclohexylamine, but not simple aliphatic and aromatic amides.
